Organism: Methylorubrum extorquens (strain CM4 / NCIMB 13688) (Methylobacterium extorquens)

Sub-pathway: L-seryl-tRNA(Sec) from L-serine and tRNA(Sec)
Step 1 of 1: Serine--tRNA ligase, gene serS (Mchl_4604), UniProt B7KPY5, EC 6.1.1.11
  tRNA(Ser) + L-serine + ATP = L-seryl-tRNA(Ser) + AMP + diphosphate + H(+) [RHEA:12292]
  tRNA(Sec) + L-serine + ATP = L-seryl-tRNA(Sec) + AMP + diphosphate + H(+) [RHEA:42580]
  Location: Cytoplasm
  Evidence for the pathway: by sequence model

Pathway: selenocysteinyl-tRNA(Sec) biosynthesis (aminoacyl-trna biosynthesis) in Methylorubrum extorquens (strain CM4 / NCIMB 13688) (Methylobacterium extorquens).
